# HyfR regulon

Organism: Escherichia coli K-12 MG1655
Source: RegulonDB 14.5
Regulator type: transcription factor
Targets: 12 genes (12 activated, 0 repressed, 0 both)
Site symmetry: inverted-repeat
Sequences: binding site in capitals, flanks in lower case

HyfR , "hydrogenase four regulator," controls the expression of genes responsible for the proton-translocating formate hydrogenase system and for formate transport under anaerobiosis, low pH, and post-exponential growth conditions. As a member of the group of σ54-dependent transcriptional regulators, HyfR contains three domains: the sensory domain, located in the N terminus; the central domain, involved in open complex formation, ATP hydrolysis, and interaction with σ54, and the C-terminal domain, which contains a helix-turn-helix motif for DNA binding. An iron-sulfur cluster and a metal cofactor (possibly a similar metal or formate) have been proposed as the signals sensed by HyfR HyfR shows 46% identity to FhlA, a member of the same group. These proteins are dissimilar in their N-terminal regions, which in FhlA recognizes formate. However, they show only one different residue in their helix-turn-helix motif, suggesting that they recognize similar DNA-binding sites. The HyfR protein is autoregulated.

Regulated transcription units and genes:
- hyfABCDEFGHIJR-focB (promoter hyfAp, sigma54): hyfA, hydrogenase 4 component A; hyfB, hydrogenase 4 component B; hyfC, hydrogenase 4 component C; hyfD, hydrogenase 4 component D; hyfE, hydrogenase 4 component E; hyfF, hydrogenase 4 component F; hyfG, hydrogenase 4 catalytic subunit HyfG; hyfH, hydrogenase 4 component H; hyfI, hydrogenase 4 catalytic subunit HyfI; hyfJ, putative hydrogenase 4 assembly protein; hyfR, DNA-binding transcriptional activator HyfR; focB, formate channel FocB
    activator, site cgctttccccTGCGACACGGGTGTCGAAtccatttttt at -129.5 from the transcription start; weak evidence (automated inference based on similarity to consensus sequences; gene expression analysis). PMID 12426353, 14702328

Encoded by: hyfR
Also called: HyfR
Active forms: HyfR
